SARS-CoV-2 proteins interfere with RIG-1/MDA5 and NF-kB pathway
What do we know about the function of SARS-CoV-2 proteins?. Santiago Justo Arevalo, et al. Front Immunol. 2023;14(10):1249607. PMC10544941, F3

SARS-CoV-2 proteins interfere with RIG-1/MDA5 and NF-kβ pathway. (A) Accumulation of viral RNA induces the RIG-1/MDA pathway. This accumulation can be reduced by nsp15 endoribonuclease activity. After its accumulation, RIG-1/MDA5 recognize viral RNA, this step is inhibited by Nsp5, M and N. After viral RNA recognition, RIG-1/MDA5 stabilizes MAVS that subsequently activates TRAF 2/5/6. MAVS can be stabilized by sumoylation catalyzed by Nsp5 promoting expression of inflammatory cytokines. TRAF 2/5/6 phosphorylates IKKϵ and TBK1, this phosphorylation can be inhibited by Nsp13. IKKϵ and TBK1 phosphorylation promotes IRF3 phosphorylation that in turn is translocated to the nucleus to activate IFN-I expression. Phosphorylation of IRF3 is inhibited by ORF6 and IRF3 translocation is interrupted by Nsp13 and ORF6. Additionally, Nsp3plpro cleave ISGylation from IRF3. (B) TRAF 2/5/6 also phosphorylates the IKK complex directly or through activation of TAK1. It was shown that Orf7a or Nsp6 interact with TAK1 promoting its interaction with NEMO, this TAK1-NEMO complex promotes phosphorylation of the Ikβ-p50-reIA complex that finally promotes NF-kβ translocation to the nucleus and subsequent activation of NF-kβ target proteins. Thus, nsp6 and orf7a has the ability to stimulate the production of NF-kβ target proteins. On the other hand, nsp13 inhibits the phosphorylation of the Ikβ-p50-reIA reducing the production of NF-kβ target proteins.

Candidate Homo sapiens genes, from OCR of the figure and alias matching: IFIH1, PLAAT4, RIGI, ROBO3, TBK1, SPECC1, CTNNBL1, MAP3K7, NR2C2, IKBKG, KLHL2, CD40, ARHGEF7, ASCC1, H3P40, TRAF6, CHUK, IKBKB, IKBKE, NFKB1
